Organism: Beijerinckia indica subsp. indica (strain ATCC 9039 / DSM 1715 / NCIMB 8712)

Member: Cyclic pyranopterin monophosphate synthase, gene moaC (Bind_1417), UniProt B2IKL8, EC 4.6.1.17
  (8S)-3',8-cyclo-7,8-dihydroguanosine 5'-triphosphate = cyclic pyranopterin phosphate + diphosphate [RHEA:49580]
  Function: Catalyzes the conversion of (8S)-3',8-cyclo-7,8-dihydroguanosine 5'-triphosphate to cyclic pyranopterin monophosphate (cPMP).
  Evidence for the pathway: by sequence model

Pathway: molybdopterin biosynthesis (cofactor biosynthesis) in Beijerinckia indica subsp. indica (strain ATCC 9039 / DSM 1715 / NCIMB 8712).
